MNXR172506: glycerol-3-phosphate oxidase

Reaction: glyceraldehyde 3-phosphate (MNXM1372044) + O2 (MNXM735438) = 2 H(+) (MNXM1) + 2,3-dioxopropyl phosphate (MNXM5788) + H2O2 (MNXM732620)
Mass and charge balanced.
Compounds:
- glyceraldehyde 3-phosphate (MNXM1372044; chebi:17138), C3H7O6P, charge 0, SMILES O=CC(O)COP(=O)(O)O
- O2 (MNXM735438; chebi:15379), O2, charge 0, SMILES O=O
- H(+) (MNXM1; mnx:PROTON), H, charge 1, SMILES [H+]
- 2,3-dioxopropyl phosphate (MNXM5788; chebi:58860), C3H3O6P, charge -2, SMILES O=CC(=O)COP(=O)([O-])[O-]
- H2O2 (MNXM732620; chebi:16240), H2O2, charge 0, SMILES [H]OO[H]
EC numbers: 1.1.3.21 (glycerol-3-phosphate oxidase)

The same reaction in each source database:
- SABIO-RK 14670: O2 + Glyceraldehyde 3-phosphate = H2O2 + Hydroxypyruvaldehyde phosphate
